Text mining of the figure suggests these Homo sapiens genes: RET, BRAF, AKAP9, AGK, TPR, NTRK1, ETV6, NTRK3

Caption: Activation of the MAPK pathway in thyroid cancer. Most of the rearrangements identified in post-Chernobyl childhood thyroid cancers impair the physiological function of receptor tyrosine kinase activity, which results in constitutive activation of the MAPK pathway.
Paper: Radiation signatures in childhood thyroid cancers after the Chernobyl accident: Possible roles of radiation in carcinogenesis. Keiji Suzuki, et al. Cancer Sci. 2015 Feb;106(2):127-133. PMC4399027, Fig 2
Pathway figure: Activation of the MAPK pathway in thyroid cancer
